RHEA:43400: N-(2-hydroxy-hexanoyl)-sphing-4-enine + UDP-alpha-D-galactose = N-(2-hydroxy-hexanoyl)-beta-D-galactosyl-sphing-4-enine + UDP + H(+)

Left side:
- N-(2-hydroxy-hexanoyl)-sphing-4-enine [N-(2-hydroxyhexanoyl)sphingosine]: CHEBI:83244; formula C24H47NO4, charge 0; SMILES CCCCCCCCCCCCC/C=C/[C@@H](O)[C@H](CO)NC(=O)C(O)CCCC
- UDP-alpha-D-galactose [UDP-α-D-galactose(2−)]: CHEBI:66914; formula C15H22N2O17P2, charge -2; SMILES O=c1ccn([C@@H]2O[C@H](COP(=O)([O-])OP(=O)([O-])O[C@H]3O[C@H](CO)[C@H](O)[C@H](O)[C@H]3O)[C@@H](O)[C@H]2O)c(=O)[nH]1
Right side:
- N-(2-hydroxy-hexanoyl)-beta-D-galactosyl-sphing-4-enine [N-(2-hydroxyhexanoyl)-β-D-galactosylsphingosine]: CHEBI:83246; formula C30H57NO9, charge 0; SMILES CCCCCCCCCCCCC/C=C/[C@@H](O)[C@H](CO[C@@H]1O[C@H](CO)[C@H](O)[C@H](O)[C@H]1O)NC(=O)C(O)CCCC
- UDP [UDP(3−)]: CHEBI:58223; formula C9H11N2O12P2, charge -3; SMILES O=c1ccn([C@@H]2O[C@H](COP(=O)([O-])OP(=O)([O-])[O-])[C@@H](O)[C@H]2O)c(=O)[nH]1
- H(+) [hydron]: CHEBI:15378; formula H, charge 1; SMILES [H+]
Reaction SMILES (left to right): CCCCCCCCCCCCC/C=C/[C@@H](O)[C@H](CO)NC(=O)C(O)CCCC.O=C1C=CN([C@@H]2O[C@H](COP(=O)([O-])OP(=O)([O-])O[C@H]3O[C@H](CO)[C@H](O)[C@H](O)[C@H]3O)[C@@H](O)[C@H]2O)C(=O)N1>>CCCCCCCCCCCCC/C=C/[C@@H](O)[C@H](CO[C@@H]1O[C@H](CO)[C@H](O)[C@H](O)[C@H]1O)NC(=O)C(O)CCCC.O=C1C=CN([C@@H]2O[C@H](COP(=O)([O-])OP(=O)([O-])[O-])[C@@H](O)[C@H]2O)C(=O)N1.[H+]
Status: approved, chemically balanced.
Gene Ontology function: GO:0003851 N-acylsphingosine galactosyltransferase activity
Specific form of: a N-(2-hydroxyacyl)sphing-4-enine + UDP-alpha-D-galactose = N-(2-hydroxyacyl)-beta-D-galactosyl-sphing-4-enine + UDP + H(+) (RHEA:44896)

Enzymes curated in Swiss-Prot (3 proteins, 3 organisms):
- Rattus norvegicus (Rat): Ugt8, 2-hydroxyacylsphingosine 1-beta-galactosyltransferase (Q09426; physiological direction left-to-right; experimental; PMID:8713090)
- Homo sapiens (Human): UGT8, 2-hydroxyacylsphingosine 1-beta-galactosyltransferase (Q16880; physiological direction left-to-right; by similarity)
- Mus musculus (Mouse): Ugt8, 2-hydroxyacylsphingosine 1-beta-galactosyltransferase (Q64676; physiological direction left-to-right; by similarity)

Literature: PMID:8713090
